Model for MYC network transcriptional and genomic coordination with ATF4 in MYC-amplified PDAC
MondoA mediates transcriptional coordination between the MYC network and the integrated stress response in pancreatic cancer. Erin L. Ramsey, et al. Proc Natl Acad Sci U S A. 2026 Mar 10;123(10). PMC12974408, F7

Loss of MondoA leads to alterations in expression of direct MondoA-bound targets, as well as secondary effects on the genomic engagement of MYC network members, even at nonbound promoters. MYC and MNT binding at UPR/TNFα pathway targets is decreased, whereas the MondoA-paralog ChREBP is enhanced. This co-occurs with loss of ATF4 protein, which may contribute to lack of MYC and MNT engagement at critical shared targets. This ultimately unbalances the tumorigenic and apoptosis-promoting effects of amplified MYC, resulting in nonremediated stress and cell death

Candidate Homo sapiens genes, from OCR of the figure and alias matching: MYC, MLX, TXNIP, ARRDC4, MNT, ATF4, MAX
